Putative metabolic map of a bacterium within the miscellaneous Bacteroidales metagenome reconstructed from the metagenomic data
Revealing the metabolic capacity of Streblomastix strix and its bacterial symbionts using single-cell metagenomics. Sebastian C. Treitli, et al. Proc Natl Acad Sci U S A. 2019 Sep 24;116(39):19675-19684. PMC6765251, F6

Putative metabolic map of a bacterium within the miscellaneous Bacteroidales metagenome reconstructed from the metagenomic data. Links to the pathways of amino acid biosynthesis are shown in blue, and links to vitamin and cofactor biosynthesis are shown in green. Light colors (gray, light blue, or light green) represent steps in the metabolism that we think are not common for all bacteria from the metagenome. Dashed arrows indicate pathways that are lacking one or more essential genes. Menaquinone is shown in red because its biosynthetic pathway is incomplete. ABC, ATP-binding cassette transporter; AcCoA, acetyl-coenzyme A; AcP, acetyl phosphate; amt, ammonia transporter; C1, complex I; CoA, coenzyme A; DHAP, dihydroxyacetone phosphate; FAD, flavin adenine dinucleotide; Fdx ox, oxidized ferredoxin; Fdx red, reduced ferredoxin; Frd, fumarate reductase; Fru6P, fructose-6-phosphate; Fuc, fucose; Fum, fumarate; G2P, glycerate 2-phosphate; G3P, glycerate 3-phosphate; Ga3P, glyceraldehyde 3-phosphate; Glc, glucose; Gly3P, glycerol 3-phosphate; Lac, l-lactate; LacAdh, lactaldehyde; Mal, malate; MG, methylglyoxal; MQ, menaquinone; 2OG, 2-oxoglutarate; OxAc, oxaloacetate; PRPP, phosphoribosyl pyrophosphate; Pyr, pyruvate; Rha, rhamnose; Sec, general secretion system; Suc, succinate; Xyl, xylose.

Candidate Homo sapiens genes, from OCR of the figure and alias matching: AMT, MAL, GLTP
